EC 3.4.23.18: Aspergillopepsin I (BRENDA) (part 1 of 2)

Lu, J.F.; Inoue, H.; Kimura, T.; Makabe, O.; Takahashi, K. Molecular cloning of a cDNA for proctase B from Aspergillus niger var. macrosporus and sequence comparison with other aspergillopepsins I (1995), Biosci. Biotechnol. Biochem., 59, 954-955.
Organisms: Aspergillus awamori, Aspergillus phoenicis, Aspergillus niger
Protein: var. macrosporus [Aspergillus niger]
Inhibitors (-): 1,2-epoxy-3-(4-nitrophenoxy)propane (pH-profile) [Aspergillus awamori, Aspergillus niger, Aspergillus phoenicis]
Localisation: extracellular [Aspergillus niger, Aspergillus phoenicis, Aspergillus awamori]; soluble [Aspergillus niger, Aspergillus phoenicis, Aspergillus awamori]
Source tissue: culture filtrate [Aspergillus niger, Aspergillus phoenicis, Aspergillus awamori]
Molecular weight: amino acid sequence of Aspergillus niger deduced from nucleic acid sequence compared to that of the enzymes from Aspergillus saitoi, Aspergillus oryzae and Aspergillus awamori [Aspergillus niger, Aspergillus phoenicis, Aspergillus awamori]

Takeuchi, M.; Ueno, Y.; Ichishima, E. Fluorogenic substrate of Aspergillus aspartic proteinase (1988), Agric. Biol. Chem., 52, 1279-1280.
Organisms: Aspergillus phoenicis
Substrates and products: tert-Butoxycarbonyl-Ile-Glu-Gly-Arg 4-methylcoumarin 7-amide + H2O -> tert-Butoxycarbonyl-Ile-Glu-Gly + Arg 4-methylcoumarin 7-amide; tert-Butoxycarbonyl-Leu-Ser-Thr-Arg 4-methylcoumarin 7-amide + H2O -> tert-Butoxycarbonyl-Leu-Ser-Thr + Arg 4-methylcoumarin 7-amide; Trypsinogen + H2O -> ?
Inhibitors (-): 1,2-epoxy-3-(4-nitrophenoxy)propane (not)
Localisation: extracellular; soluble
Source tissue: commercial preparation (Molsin, commercial crude enzyme)
pH optimum: 3.5 (tert-butoxycarbonyl-Leu-Ser-Thr-Arg 4-methylcoumarin 7-amide)
Temperature optimum: 30 °C (assay at)
Purification: from Molsin, a commercial crude enzyme extract

Tello-Solis, S.R.; Hernandez-Arana, A. Effect of irreversibility on the thermodynamic characterization of the thermal denaturation of Aspergillus saitoi acid proteinase (1995), Biochem. J., 311, 969-974.
Organisms: Aspergillus phoenicis
Substrates and products: Hemoglobin + H2O -> ?
pH optimum: 2.3 (hemoglobin)
pH range: 1.6-4 (about half-maximal activity at pH 1.6 and 4, no activity below pH 1 and above 5)

Majima, E.; Oda, K.; Murao, S.; Ichishima, E. Comparative study on the specificities of several fungal aspartic and acidic proteinases towards the tetradecapeptide of a renin substrate (1988), Agric. Biol. Chem., 52, 787-793.
Organisms: Aspergillus oryzae, Aspergillus phoenicis, Aspergillus sojae
Substrates and products: angiotensin + H2O -> ? (cleavage site: Tyr-Ile, not His-Pro, Aspergillus oryzae enzyme, cleavage specificity compared to pepsin and cathepsin D) [Aspergillus oryzae]; Asp-Arg-Val-Tyr-Ile-His-Pro-Phe-His-Leu-Leu-Val-Tyr-Ser + H2O -> ? (i.e. tetradecapeptide of a renin substrate, cleavage sites: Tyr-Ile, His-Pro, Leu-Val, Aspergillus oryzae enzyme, cleavage specificity compared to pepsin and cathepsin D) [Aspergillus oryzae]; Proangiotensin + H2O -> ? (cleavage sites: Tyr-Ile and His-Pro, Aspergillus oryzae enzyme, cleavage specificity compared to pepsin and cathepsin D) [Aspergillus oryzae]
Temperature optimum: 30 °C (assay at) [Aspergillus oryzae, Aspergillus phoenicis, Aspergillus sojae]

Yagi, F.; Fan, J.; Tadera, K.; Kobayashi, A. Purification and characterization of carboxyl proteinase from Aspergillus kawachii (1986), Agric. Biol. Chem., 50, 1029-1033.
Organisms: Aspergillus luchuensis
Substrates and products: Hemoglobin + H2O -> ?
Inhibitors (-): Diazoacetyl-DL-norleucine methyl ester; diisopropyl phosphofluoridate; EDTA; no inhibition by p-chloromercuribenzene sulfonate, AgNO3, 2-mercaptoethanol, PMSF; Streptomyces pepsin inhibitor
Specific activity: 8.64 µmol/min/mg
Localisation: extracellular; soluble
Source tissue: culture filtrate; Koji culture (on rize)
Subunits: monomer (1 * 35000, Aspergillus kawachii, SDS-PAGE)
Molecular weight: amino acid composition; 35000 Da (Aspergillus kawachii, gel filtration, HPLC)
pH optimum: pI: 3.9; 2.8-3.4
Temperature optimum: 37 °C (assay at); 50 °C
Thermal stability: 40 °C (below, stable); 60 °C (20 min, at pH 2.8, complete inactivation)

Bhumibhamon, O. Precipitation and characteristics of acid protease of Aspergillus phoenicis produced with and without surfactant in the culture medium (1982), Thai J. Agric. Sci., 15, 157-172.
Organisms: Aspergillus phoenicis
Localisation: extracellular; soluble
Source tissue: culture filtrate
pH optimum: 3.5
pH range: 2.6-6
Thermal stability: 55 °C (up to, stable, at pH 3.8)
Purification: partial

Panneerselvam, M.; Dhar, S.C. Physico-chemical properties of the acid proteinase from A. fumigatus (1981), Ital. J. Biochem., 30, 63-74.
Organisms: Aspergillus fumigatus
Substrates and products: Hemoglobin + H2O -> ? (best substrate)
KM: 0.55 mM for hemoglobin
Molecular weight: 37500 Da (Aspergillus fumigatus)
pH optimum: 2.8
Temperature optimum: 45 °C
pH stability: 4.9 (most stable at)
Stability: Casein stabilizes

Bhumibhamon, O. Some characreristics of the acid protease of Aspergillus awamori (1979), Thai J. Agric. Sci., 12, 27-33.
Organisms: Aspergillus awamori
Substrates and products: Hemoglobin + H2O -> ?
pH optimum: 3.8
pH stability: 2.6-5 (stable in this range)
Thermal stability: 50 °C (up to, stable, at pH 3.8)

Ichishima, E. Purification and mode of assay for acid proteinase of Aspergillus saitoi (1970), Methods Enzymol., 19, 397-406.
Organisms: Aspergillus phoenicis, Aspergillus phoenicis R-3813
Substrates and products: Chymotrypsinogen + H2O -> Pi-Chymotrypsin [Aspergillus phoenicis, Aspergillus phoenicis R-3813]; no milk clotting activity [Aspergillus phoenicis, Aspergillus phoenicis R-3813]; Trypsinogen + H2O -> ? (cleaves Lys-Ile and liberates hexapeptide) [Aspergillus phoenicis, Aspergillus phoenicis R-3813]
Metals and ions: no metal ion required [Aspergillus phoenicis]
Activators (+): no activator required [Aspergillus phoenicis]
Inhibitors (-): N-Acetylimidazole [Aspergillus phoenicis]; N-bromosuccinimide [Aspergillus phoenicis]; SDS [Aspergillus phoenicis]
KM: 0.0125 mM for Trypsinogen (30°C, pH 3.5) [Aspergillus phoenicis]
Localisation: extracellular [Aspergillus phoenicis]; soluble [Aspergillus phoenicis]
Source tissue: cell culture (surface culture) [Aspergillus phoenicis]; cell culture (submerged culture) [Aspergillus phoenicis]; culture filtrate [Aspergillus phoenicis]; Koji culture [Aspergillus phoenicis]
Molecular weight: amino acid composition [Aspergillus phoenicis]; 34200 Da (Aspergillus saitoi, sedimentation equilibrium, meniscus depletion methods) [Aspergillus phoenicis]; 34500 Da (Aspergillus saitoi, gel filtration) [Aspergillus phoenicis]
pH optimum: pI: 3.65 [Aspergillus phoenicis]; 3.5 [Aspergillus phoenicis]
pH stability: 4 (most stable at) [Aspergillus phoenicis]; 6-7 (above pH 7 denaturation and inactivation) [Aspergillus phoenicis]
Thermal stability: 20-25 °C (pH 2.7, 16 h stable) [Aspergillus phoenicis]; 30 °C (pH 7, drastic decrease of activity probably due to autolytic activity) [Aspergillus phoenicis]; 55 °C (20 min, complete inactivation at pH 5.5, Ca2+ does not protect) [Aspergillus phoenicis]
Stability: Photooxidation at pH 5.5 inactivates [Aspergillus phoenicis]; Stable to low urea concentrations, but 5 M, at an apparent pH of 5.5 inactivates 46% after 30 min and 59% after 60 min incubation [Aspergillus phoenicis]
Storage: 20-25°C, pH 2.7, 16 h [Aspergillus phoenicis]
Purification: from koji culture and submerged cell culture [Aspergillus phoenicis]
Names used: Aspergillopeptidase A [Aspergillus phoenicis]

Kovaleva, G.G.; Shimanskaya, M.P.; Stepanov, V.M. The site of diazoacetyl inhibitor attachment to acid proteinase of Aspergillus awamori--an analog of penicillopepsin and pepsin (1972), Biochem. Biophys. Res. Commun., 49, 1075-1081.
Organisms: Aspergillus awamori
Localisation: extracellular; soluble
Source tissue: cell culture (surface culture); culture filtrate
Molecular weight: amino acid composition
Names used: Awamorin

Morihara, K.; Oka, T. Comparative specificity of microbial acid proteinases for synthetic peptides. 3. Relationship with their trypsinogen activating ability (1973), Arch. Biochem. Biophys., 157, 561-572.
Organisms: Aspergillus niger, Aspergillus niger B, Aspergillus phoenicis
Substrates and products: Benzyloxycarbonyl-Ala-Ala-Lys-Ala-Ala-Ala + H2O -> Benzyloxycarbonyl-Ala-Ala-Lys + Ala-Ala-Ala (best substrate) [Aspergillus niger]; Benzyloxycarbonyl-Ala-Lys-Ala-Ala-Ala + H2O -> Benzyloxycarbonyl-Ala-Lys + Ala-Ala-Ala [Aspergillus niger]; Benzyloxycarbonyl-Lys-Ala-Ala + H2O -> Benzyloxycarbonyl-Lys + Ala-Ala (poor substrate) [Aspergillus niger, Aspergillus phoenicis]; Benzyloxycarbonyl-Lys-Ala-Ala-Ala + H2O -> Benzyloxycarbonyl-Lys + Ala-Ala-Ala [Aspergillus niger]; Benzyloxycarbonyl-Lys-Ala-Ala-Ala-Ala + H2O -> Benzyloxycarbonyl-Lys + Ala-Ala-Ala-Ala (poor substrate) [Aspergillus niger]; Benzyloxycarbonyl-Lys-Leu-Ala + H2O -> Benzyloxycarbonyl-Lys + Leu-Ala [Aspergillus niger, Aspergillus phoenicis, Aspergillus niger B]; Benzyloxycarbonyl-Lys-Leu-Ala-Ala + H2O -> Benzyloxycarbonyl-Lys + Leu-Ala-Ala [Aspergillus niger]; Benzyloxycarbonyl-Lys-Phe-Ala + H2O -> Benzyloxycarbonyl-Lys + Phe-Ala [Aspergillus niger, Aspergillus phoenicis, Aspergillus niger B]; specificity [Aspergillus niger, Aspergillus phoenicis, Aspergillus niger B]; no hydrolysis of benzyloxycarbonyl-Lys-Gly-Ala, benzyloxycarbonyl-Lys-(D)-Leu-Ala [Aspergillus niger, Aspergillus phoenicis, Aspergillus niger B]; Trypsinogen + H2O -> ? [Aspergillus niger, Aspergillus phoenicis, Aspergillus niger B]
KM: 3.4 mM for Benzyloxycarbonyl-Ala-Lys-Ala-Ala-Ala (pH 3.2, Aspergillus niger) [Aspergillus niger]; 3.5 mM for Benzyloxycarbonyl-Ala-Ala-Lys-Ala-Ala-Ala (pH 3.2, Aspergillus niger) [Aspergillus niger]; 4.1-4.3 mM for Benzyloxycarbonyl-Lys-Leu-Ala-Ala (Aspergillus niger) [Aspergillus niger]; 4.5 mM for Benzyloxycarbonyl-Ala-Ala-Lys-Ala-Ala-Ala (pH 4.5, Aspergillus niger) [Aspergillus niger]; 8.2 mM for Benzyloxycarbonyl-Lys-Ala-Ala-Ala (pH 3.2, Aspergillus niger) [Aspergillus niger]; 10.6 mM for Benzyloxycarbonyl-Lys-Ala-Ala-Ala (pH 4.5, Aspergillus niger) [Aspergillus niger]; 10.9 mM for Benzyloxycarbonyl-Ala-Lys-Ala-Ala-Ala (pH 4.5, Aspergillus niger) [Aspergillus niger]
kcat: 0.044 s-1 for Benzyloxycarbonyl-Lys-Ala-Ala-Ala (pH 3.2, Aspergillus niger) [Aspergillus niger]; 0.17 s-1 for Benzyloxycarbonyl-Lys-Ala-Ala-Ala (pH 4.5, Aspergillus niger) [Aspergillus niger]; 0.38 s-1 for Benzyloxycarbonyl-Lys-Leu-Ala-Ala (pH 3.2, Aspergillus niger) [Aspergillus niger]; 0.46 s-1 for Benzyloxycarbonyl-Ala-Lys-Ala-Ala-Ala (pH 3.2, Aspergillus niger) [Aspergillus niger]; 0.67 s-1 for Benzyloxycarbonyl-Lys-Leu-Ala-Ala (pH 4.5, Aspergillus niger) [Aspergillus niger]; 2.18 s-1 for Benzyloxycarbonyl-Ala-Lys-Ala-Ala-Ala (pH 4.5, Aspergillus niger) [Aspergillus niger]; 9.32 s-1 for Benzyloxycarbonyl-Ala-Ala-Lys-Ala-Ala-Ala (pH 3.2, Aspergillus niger) [Aspergillus niger]; 30.5 s-1 for Benzyloxycarbonyl-Ala-Ala-Lys-Ala-Ala-Ala (pH 4.5, Aspergillus niger) [Aspergillus niger]
pH optimum: 4-5 (synthetic peptides) [Aspergillus niger]
Temperature optimum: 40 °C (assay at) [Aspergillus niger, Aspergillus phoenicis]

Davidson, R.; Gertler, A.; Hofmann, T. Aspergillus oryzae acid proteinase. Purification and properties, and formation of pi-chymotrypsin (1975), Biochem. J., 147, 45-53.
Organisms: Aspergillus oryzae
Substrates and products: Benzyloxycarbonyl-Ala-Ala-Phe-Phe 3-(4-pyridyl)propyl ester + H2O -> Benzyloxycarbonyl-Ala-Ala-Phe + Phe 3-(4-pyridyl)propyl ester; Benzyloxycarbonyl-His-Phe-Phe ethyl ester + H2O -> Benzyloxycarbonyl-His-Phe + Phe ethyl ester; Chymotrypsinogen + H2O -> Pi-Chymotrypsin (cleavage site: Arg15-Ile16); Chymotrypsinogen + H2O -> Pi-Chymotrypsin (bovine chymotrypsinogen); Trypsinogen + H2O -> ? (better substrate than chymotrypsinogen); Trypsinogen + H2O -> ? (bovine (trypsinogen))
KM: 0.1 mM for Trypsinogen (35°C, pH 3.5); 0.18 mM for chymotrypsinogen (35°C, pH 3.5)
kcat: 1.14 s-1 for chymotrypsinogen (35°C, pH 3.5); 11.3 s-1 for Trypsinogen (35°C, pH 3.5)
Post-translational modification: glycoprotein (1-2%)
Molecular weight: amino acid composition; 39400 Da (Aspergillus oryzae, sedimentation equilibrium meniscus depletion method)
pH optimum: 3.2-3.6 (chymotrypsin, 25°C)
Temperature optimum: 35 °C (assay at)
Purification: from crude powder preparation

Takahashi, K.; Chang, W.J. The structure and function of acid proteases. V. Comparative studies on the specific inhibition of acid proteases by diazoacetyl-DL-norleucine methyl ester, 1,2-epoxy-3-(p-nitrophenoxy) propane and pepstatin (1976), J. Biochem., 80, 497-506.
Organisms: Aspergillus niger, Aspergillus phoenicis
Protein: var. macrosporus [Aspergillus niger]
Substrates and products: Hemoglobin + H2O -> ? [Aspergillus niger, Aspergillus phoenicis]
Inhibitors (-): Diazoacetyl-DL-norleucine methyl ester (in the presence of Cu2+; pH-profile) [Aspergillus niger, Aspergillus phoenicis]; pepstatin (kinetics) [Aspergillus niger, Aspergillus phoenicis]

Tsujita, Y.; Endo, A. Purification and characterization of the two molecular forms of Aspergillus oryzae acid protease (1976), Biochim. Biophys. Acta, 445, 194-204.
Organisms: Aspergillus oryzae
Substrates and products: casein + H2O -> ?; Cytochrome c + H2O -> ? (from horse heart); Hemoglobin + H2O -> ? (urea-denatured hemoglobin); Trypsinogen + H2O -> ? (bovine (pancreatic)); Trypsinogen + H2O -> ? (bovine (trypsinogen))
Metals and ions: no activation by HgCl2, NaF, FeCl3, FeCl2, CoCl2, MgCl2, CaCl2, ZnSO4
Inhibitors (-): diisopropyl phosphofluoridate; EDTA; HgCl2, NaF, FeCl3, FeCl2, CoCl2, MgCl2, CaCl2, ZnSO4; monoiodoacetate, 1,10-phenanthroline, 6-aminohexanoate; PCMB; N-bromosuccinimide (not); SDS
Source tissue: commercial preparation (Taka-diastase, crude Aspergillus oryzae powder preparation)
Post-translational modification: glycoprotein (carbohydrate content: less than 0.3% (enzyme form A2), about 50% (enzyme form A1))
Molecular weight: amino acid composition; 32000 Da (Aspergillus oryzae, enzyme form A2, sedimentation analysis); 63000 Da (Aspergillus oryzae, enzyme form A1, sedimetation analysis)
pH optimum: pI: 3.15 and 3.5 (isozyme A1); pI: 3.9 (isozyme A2); 3 (cytochrome c); 4.2 (urea-denatured hemoglobin)
Thermal stability: 55 °C (10 min, in 50 mM sodium acetate buffer, pH 5); 55 °C (isozyme A1 loses 10% of its original activity in contrast to almost complete loss of activity of isozyme A2)
Storage: -20°C, in 50 mM sodium acetate, pH 5, stable
Crystal structure: Aspergillus oryzae
Purification: several isoforms (extracellular A1 and A2)

Tsujita, Y.; Endo, A. Presence and partial characterization of internal acid protease of Aspergillus oryzae (1978), Appl. Environ. Microbiol., 36, 237-242.
Organisms: Aspergillus oryzae, Aspergillus oryzae 365-U-64-1
Substrates and products: Cytochrome c + H2O -> ? [Aspergillus oryzae, Aspergillus oryzae 365-U-64-1]; Hemoglobin + H2O -> ? (urea-denatured hemoglobin) [Aspergillus oryzae, Aspergillus oryzae 365-U-64-1]; Trypsinogen + H2O -> ? (bovine (pancreatic)) [Aspergillus oryzae, Aspergillus oryzae 365-U-64-1]; Trypsinogen + H2O -> ? (bovine (trypsinogen)) [Aspergillus oryzae, Aspergillus oryzae 365-U-64-1]
Activators (+): Triton X-100 (not) [Aspergillus oryzae]
Inhibitors (-): soybean trypsin inhibitor; Triton X-100 [Aspergillus oryzae]; SDS [Aspergillus oryzae]
Localisation: cytoplasm (2 forms: extracellular and cytoplasmic, the cytoplasmic isozymes are immunologically related to extracellular isozyme A2) [Aspergillus oryzae]; extracellular (2 forms: extracellular and cytoplasmic) [Aspergillus oryzae]; soluble [Aspergillus oryzae]
Source tissue: commercial preparation (extracellular enzyme) [Aspergillus oryzae]; commercial preparation (Taka-diastase, crude Aspergillus oryzae powder preparation) [Aspergillus oryzae]; mycelium (cytoplasmic enzyme) [Aspergillus oryzae]
Molecular weight: 42000 Da (Aspergillus oryzae, enzyme form F2, gel filtration) [Aspergillus oryzae]; 60000 Da (Aspergillus oryzae, enzyme form F1, gel filtration) [Aspergillus oryzae]
pH optimum: 3 (cytochrome c) [Aspergillus oryzae]; 4.2 (urea-denatured hemoglobin) [Aspergillus oryzae]
pH range: 2.3-4.3 (about half-maximal activity at pH 2.3 and 4.3, cytochrome c) [Aspergillus oryzae]; 3.5-6.5 (about half-maximal activity at pH 3.5 and 6.5, urea-denatured hemoglobin) [Aspergillus oryzae]
Thermal stability: 55 °C (10 min, in 50 mM sodium acetate buffer, pH 5) [Aspergillus oryzae]; 55 °C (isozyme F1 retains 70%, F2 85% of original activity) [Aspergillus oryzae]
Purification: cytoplasmic enzyme: partial [Aspergillus oryzae]; several isoforms (cytoplasmic F1 and F2) [Aspergillus oryzae]; several isoforms (extracellular A1 and A2) [Aspergillus oryzae]

Tanaka, N.; Takeuchi, M.; Ichishima, E. Purification of an acid proteinase from Aspergillus saitoi and determination of peptide bond specificity (1977), Biochim. Biophys. Acta, 485, 406-416.
Organisms: Aspergillus phoenicis
Substrates and products: angiotensin II + H2O -> ? (cleavage site: Tyr4-Ile5); specificity; does not require a hydrophobic amino acid in P1, P2 or P3 position, prefers substrates with hydrophobic amino acid in P1', less so in P2'; Oxidized insulin B-chain + H2O -> Hydrolyzed insulin B-chain (major cleavage sites: Phe24-Phe25, Leu15-Tyr16, minor sites: Ala14-Leu15, Tyr16-Leu17, peptide bond specificity compared to other proteinases); Trypsinogen + H2O -> ? (cleavage site: Lys6-Ile7)

Chang, W.Y.; Horiuchi, S.; Takahashi, K.; Yamasaki, M.; Yamada, Y. The structure and function of acid proteases. VI. Effects of acid protease-specific inhibitors on the acid proteases from Aspergillus niger var. macrosporus (1976), J. Biochem., 80, 975-981.
Organisms: Aspergillus niger
Protein: var. macrosporus
Inhibitors (-): 1,2-epoxy-3-(4-nitrophenoxy)propane (the reaction is markedly inhibited by pepstatin); Diazoacetyl-DL-norleucine methyl ester (in the presence of Cu2+; pH-profile; the reaction is markedly inhibited by pepstatin); DL-1-Diazo-3-tosylamido-2-heptanone (in the presence of Cu2+); L-1-Diazo-3-tosylamido-4-phenyl-2-butanone (in the presence of Cu2+); pepstatin

Iio, K.; Yamasaki, M. Specificity of acid proteinase A from Aspergillus niger var. macrosporus towards B-chain of performic acid oxidized bovine insulin (1976), Biochim. Biophys. Acta, 429, 912-924.
Organisms: Aspergillus niger
Protein: var. macrosporus
Substrates and products: casein + H2O -> ?
Inhibitors (-): diisopropyl phosphofluoridate; pepstatin
Temperature optimum: 30 °C (assay at)

Krishnan, S.; Vijayalakshmi, M.A. Purification of an acid protease and a serine carboxypeptidase from Aspergillus niger using metal-chelate affinity chromatography (1985), J. Chromatogr., 329, 165-170.
Organisms: Aspergillus niger
Substrates and products: casein + H2O -> ?

Tsujita, Y.; Endo, A.; Eur. J. Biochem. 84, 347-353 (1978) Purification and characterization of the two molecular forms of membrane acid protease from Aspergillus oryzae
Organisms: Aspergillus oryzae
Substrates and products: Cytochrome c + H2O -> ?; Hemoglobin + H2O -> ? (urea-denatured hemoglobin); Trypsinogen + H2O -> ?
Activators (+): cholesterol (activation, acetone-washed membrane-bound enzyme); Diglycerides (activation, acetone-washed membrane-bound enzyme); monoglycerides (activation, acetone-washed membrane-bound enzyme); no activation of membrane-bound enzyme by triglycerides or 1,3-dipalmitin; Phospholipids (activation, acetone-washed membrane-bound enzyme); Triton X-100 (activation, acetone-washed membrane-bound enzyme)
Inhibitors (-): diisopropyl phosphofluoridate; monoiodoacetate, 1,10-phenanthroline, 6-aminohexanoate; PCMB; N-bromosuccinimide (not); SDS (3.3 mM)
Specific activity: 143 µmol/min/mg (enzyme form M1, in the presence of Triton X-100); 867 µmol/min/mg (enzyme form M2, in the presence of Triton X-100)
Localisation: membrane
Source tissue: mycelium
Post-translational modification: glycoprotein (80.5% (enzyme form M1), 52.5% (enzyme form M2))
Molecular weight: 100000 Da (Aspergillus oryzae, enzyme form M2, gel filtration); 230000 Da (Aspergillus oryzae, Triton X-100 treated enzyme, gel filtration); 2000000 Da (Aspergillus oryzae, enzyme form M1, gel filtration)
pH optimum: 3.2 (cytochrome c); 4.5 (urea-denatured hemoglobin)
pH stability: 3-6 (stable in this range, complete inactivation below 2 and above 7)
Thermal stability: 55 °C (10 min, in 50 mM sodium acetate buffer, pH 5); 55 °C (isozyme M1 retains more than 95% of its original activity, M2 is completely inactivated)
Purification: several isoforms (membrane-bound M1 and M2)

Cho, S.W.; Kim, N-j.; Choi, M.U.; Shin, W. Structure of aspergillopepsin I from Aspergillus phoenicis: variations of the S1'-S2 subsite in aspartic proteinases (2001), Acta Crystallogr. Sect. D, 57, 948-956.
Organisms: Aspergillus phoenicis
Crystal structure: sitting-drop vapour diffusion, trapezoid shaped crystals, unit-cell parameters a : 82.19 A, b : 36.62 A, c : 104.94 A
Names used: AP; Aspartic proteinase

Kamitori, S.; Ohtaki, A.; Ino, H.; Takeuchi, M. Crystal structures of Aspergillus oryzae aspartic proteinase and its complex with an inhibitor pepstatin at 1.9A resolution (2003), J. Mol. Biol., 326, 1503-1511.
Organisms: Aspergillus oryzae
Protein: var. globosus M-9
Inhibitors (-): pepstatin
Molecular weight: 33790 Da (amino acid sequence)
Crystal structure: vapor diffusion method, crystallized in an orthorhombic system, space group P2(1)2(1)2(1), cell dimensions a : 49.4A, be : 79.4 A, c : 93.6 A, soaking method in complex with inhibitor pepstatin, crystals are transformed into a monoclinic system with space group C2 and cell dimensions of a : 106.8 A, be : 38.6 A, c : 78.7 A
Names used: AOAP; Aspartic proteinase

Zhu, L.Y.; Nguyen, C.H.; Sato, T.; Takeuchi, M. Analysis of secreted proteins during conidial germination of Aspergillus oryzae RIB40 (2004), Biosci. Biotechnol. Biochem., 68, 2607-2612.
Organisms: Aspergillus oryzae, Aspergillus oryzae RIB 40
Protein: pepA (Q06902) (gene pepA or pepO) [Aspergillus oryzae, Aspergillus oryzae RIB 40]
Inhibitors (-): pepstatin A (specific inhibition of the mature enzyme) [Aspergillus oryzae]
Localisation: extracellular (the enzyme is secreted during germination) [Aspergillus oryzae]
Source tissue: conidium (enzyme synthesis during formation of germ tubes, the pH droops during germination from pH 5.5 to pH 3.5) [Aspergillus oryzae]
Post-translational modification: proteolytic modification (the secreted enzyme has a pro-sequence, and is processed pH-dependently at below pH 4.6 to the mature enzyme) [Aspergillus oryzae]
Subunits: x * 42000, proenzyme, SDS-PAGE, x * 41000, mature enzyme, SDS-PAGE [Aspergillus oryzae]; peptide mass fingerprinting, and amino acid sequence determination and analysis [Aspergillus oryzae]
Molecular weight: 41000 Da (x * 42000, proenzyme, SDS-PAGE, x * 41000, mature enzyme, SDS-PAGE) [Aspergillus oryzae]; 42000 Da (x * 42000, proenzyme, SDS-PAGE, x * 41000, mature enzyme, SDS-PAGE) [Aspergillus oryzae]
Names used: Aspergillopepsin A [Aspergillus oryzae]; aspergillopepsin O [Aspergillus oryzae]; PepA [Aspergillus oryzae]; PEPO [Aspergillus oryzae]

Ichishima, E. Aspergillopepsin I (2004), Handbook of Proteolytic Enzymes (Barrett, J. ; Rawlings, N. D. ; Woessner, J. F. , eds. ), 1, 92-99.
Organisms: Aspergillus awamori, Aspergillus foetidus, Aspergillus fumigatus, Aspergillus luchuensis, Aspergillus sojae, Aspergillus niger, Aspergillus oryzae, Aspergillus phoenicis, Aspergillus phoenicis R-3813
Protein: var. awamori, gene pepA, and var. macrosporus [Aspergillus niger]; gene pepO [Aspergillus oryzae]; strain ATCC 14332, formerly Aspergillus saitoi; gene apnS [Aspergillus phoenicis]; gene apnS [Aspergillus phoenicis R-3813]
Reaction and mechanism: hydrolysis of proteins with broad specificity. Generally favours hydrophobic residues in P1 and P1', but also accepts Lys in P1, which leads to activation of trypsinogen. Does not clot milk (catalytic residues are Asp32 and Asp214 connected by a complex network of hydrogen bonds, a third catalytic residue is Asp76, which is essential for trypsinogen activation at pH 3.0-4.5, the active site flap plays an important role in recognition of basic P1 residues) [Aspergillus phoenicis]
Natural substrates and products: chymotrypsinogen A + H2O -> chymotrypsin + peptide fragment (activation) [Aspergillus phoenicis, Aspergillus phoenicis R-3813]; DRVYIHPFHLLVYS + 3 H2O -> DRVY + Ile-His + PFHLL + VYS (tetradecapeptide renin substrate, the enzyme cleaves the Xaa-pro bond with Xaa being any amino acid) [Aspergillus oryzae, Aspergillus sojae]; DRVYIHPFHLLVYS + 3 H2O -> DRVY + Ile-His + PFHLL + Val-Tyr-Ser (tetradecapeptide renin substrate, the enzyme cleaves the Xaa-pro bond with Xaa being any amino acid) [Aspergillus phoenicis]; FVNQHLCGSHLVEALYLVCGERGFFYTPKA + 3 H2O -> FVNQHLCGSHLVEAL + Tyr + LVCGERGF + FYTPKA (substrate is the oxidized insulin B chain, primarily cleavage at Leu15-Tyr16 and Phe24-Phe25, and minor cleavage of Tyr16-Leu17, overview) [Aspergillus sojae]; the extracellular enzyme pays a role in development of aspergillosis in lung of mammalia, but it is not essential for virulence [Aspergillus fumigatus]; proangiotensin + H2O -> DRVYIH + PFHLLVYS (the enzyme cleaves the Xaa-pro bond with Xaa being any amino acid; product: i.e. angiotensin I) [Aspergillus phoenicis]; trypsinogen + H2O -> trypsin + peptide fragment (activation by cleavage of a Lys-Pro bond) [Aspergillus phoenicis]
Substrates and products: casein + H2O -> ? (milk casein) [Aspergillus phoenicis, Aspergillus phoenicis R-3813]; Dnp-Ala-Ala-Phe-Phe-Ala-Arg-NH2 + H2O -> Dnp-Ala-Ala-Phe + Phe-Ala-Arg-NH2 (chromogenic synthetic peptide substrate) [Aspergillus phoenicis]; DRVYIHPFHLLVYS + 3 H2O -> DRVY + Ile-His + PFHLL + VYS (tetradecapeptide renin substrate, the enzyme cleaves the Xaa-pro bond with Xaa being any amino acid) [Aspergillus phoenicis, Aspergillus phoenicis R-3813]; FVNQHLCGSHLVEALYLVCGERGFFYTPKA + H2O -> FVNQHLCGSH + LVEA + Leu + Tyr + LVCGERGF + FYTPKA (substrate is the oxidized insulin B chain, cleavage site specificity, overview) [Aspergillus phoenicis]; the enzyme prefers hydrophobic amino acid residues at P1 and P1', but also accepts Lys [Aspergillus niger, Aspergillus oryzae, Aspergillus phoenicis, Aspergillus sojae, Aspergillus awamori, Aspergillus luchuensis, Aspergillus foetidus, Aspergillus phoenicis R-3813]; the enzyme prefers hydrophobic amino acid residues at P1 and P1', but also accepts Lys, at pH 5.5 the enzyme shows also an elastolytic activity with elastin Congo red [Aspergillus fumigatus]; the enzyme prefers hydrophobic amino acid residues at P1 and P1', but also accepts Lys, no activity with Z-Glu-Tyr or Z-Tyr-Leu, no milk clotting [Aspergillus phoenicis, Aspergillus phoenicis R-3813]
Inhibitors (-): pepstatin [Aspergillus niger]
Localisation: extracellular (the enzyme is secreted) [Aspergillus niger, Aspergillus oryzae, Aspergillus phoenicis, Aspergillus sojae, Aspergillus awamori, Aspergillus luchuensis, Aspergillus fumigatus, Aspergillus foetidus]
Source tissue: commercial preparation (crude enzyme preparation) [Aspergillus phoenicis]; mycelium [Aspergillus niger, Aspergillus oryzae, Aspergillus phoenicis, Aspergillus sojae, Aspergillus awamori, Aspergillus luchuensis, Aspergillus fumigatus, Aspergillus foetidus]
Post-translational modification: proteolytic modification (the enzyme is synthesized as pro-enzyme) [Aspergillus phoenicis]
Variants: gene disruption leads to 85% reduced extracellular proteolytic activity [Aspergillus niger]
Subunits: x * 43000, SDS-PAGE [Aspergillus niger]; x * 34302, amino acid sequence calculation [Aspergillus phoenicis]; secondary and three-dimensional structure determination and comparison [Aspergillus phoenicis]; secondary structure analysis, three-dimensional structure comparison [Aspergillus phoenicis]; three-dimensional structure comparison [Aspergillus niger, Aspergillus oryzae, Aspergillus awamori]
Molecular weight: 34302 Da (x * 34302, amino acid sequence calculation) [Aspergillus phoenicis]; 43000 Da (x * 43000, SDS-PAGE) [Aspergillus niger]
pH optimum: 2.5-3 (substrate milk casein) [Aspergillus phoenicis]; 2.7 (assay at) [Aspergillus oryzae, Aspergillus sojae]; 4-4.5 (substrates trypsinogen and chymotrypsinogen) [Aspergillus phoenicis]
pH range: 2.2-3 [Aspergillus sojae]
pH stability: 2.5-6 (fairly stable) [Aspergillus phoenicis]
Crystal structure: crystal structure determination and analysis at 2.18 A resolution [Aspergillus phoenicis]
Cloning: DNA and amino acid sequence determination and analysis, phylogenetic analysis of Aspergillus [Aspergillus awamori, Aspergillus fumigatus]; gene apnS, DNA and amino acid sequence determination and analysis, phylogenetic analysis of Aspergillus, expression of the proenzyme in Saccharomyces cerevisiae, and in Escherichia coli inclusion bodies, expression of the N-terminal sequence in Escherichia coli [Aspergillus phoenicis]; gene pepA, located on chromosome 1, DNA and amino acid sequence determination and analysis, genetic organization, phylogenetic analysis of Aspergillus [Aspergillus niger]; proctase B, DNA and amino acid sequence determination and analysis, phylogenetic analysis of Aspergillus [Aspergillus oryzae]
Purification: recombinant enzyme from Escherichia coli after solubilization from inclusion bodies by ion exchange chromatography to homogeneity [Aspergillus phoenicis]
Renaturation: recombinant enzyme from Escherichia coli inclusion bodies by solubilization with 8 M urea and dialysis [Aspergillus phoenicis]
Application: nutrition (Aspergillus awamori and the extracellular protease play important roles in japanese food production, overview) [Aspergillus awamori]; nutrition (Aspergillus oryzae and the extracellular protease play important roles in japanese food production, overview) [Aspergillus oryzae]; nutrition (Aspergillus saitoi and the extracellular protease play important roles in japanese food production, overview) [Aspergillus phoenicis]; nutrition (Aspergillus sojae and the extracellular protease play important roles in japanese food production, overview) [Aspergillus sojae]; nutrition (Aspergillus species and the extracellular protease play important roles in japanese food production, overview) [Aspergillus luchuensis]
Names used: Acid protease [Aspergillus oryzae]; Aspartic proteinase [Aspergillus oryzae, Aspergillus phoenicis, Aspergillus sojae]; aspergillopepsin [Aspergillus foetidus]; Aspergillopepsin A [Aspergillus niger, Aspergillus awamori]; Aspergillopepsin F [Aspergillus fumigatus]; aspergillopepsin O [Aspergillus oryzae]; Aspergillopeptidase A [Aspergillus phoenicis]; Awamorin [Aspergillus awamori]; carboxyl protease [Aspergillus luchuensis]; carboxyl proteinase I [Aspergillus sojae]; extracellular aspartic protease [Aspergillus niger, Aspergillus fumigatus]; the enzyme belongs to the A1 peptidase family [Aspergillus niger, Aspergillus oryzae, Aspergillus phoenicis, Aspergillus sojae, Aspergillus awamori, Aspergillus luchuensis, Aspergillus fumigatus, Aspergillus foetidus]; PepA [Aspergillus niger]; PEPO [Aspergillus oryzae]; Proctase B [Aspergillus niger]; Proteinase B [Aspergillus niger]